Renin Angiotensin System and Bradykinin pathways in COVID-19
Organism: Homo sapiens. WikiPathways WP4969.
Classified as: vascular associated smooth muscle cell; COVID-19; disease pathway

This pathway describes imbalances in the Renin Angiotensin System and Bradykinin pathways in COVID-19. 
The expression of several genes in these pathways is affected in by SARS-CoV-2. SERPING1 is downregulated, which cancels the suppression of F12 of the intrinsic coagulation cascade, resulting in the production of bradykinin from kallikrein and KNG. ACE is downregulated, which increases bradykinin levels. ACE2 is upregulated, ACE is downregulated, which causes an increase in Angiotensin 1-9 and sensitization of bradykinin receptors. NFkappaB is suppressed by SARS-Cov-2, decreasing its binding to the ACE promoter and subsequent transcription.

The result of a hyperactive bradykinin system is vasodilation to the point of vascular leakage and infiltration of inflammatory cells.

The pathway is based on Figure 2A from Garvin et al..

Steps of the pathway:
- SERPING1 -| F12
- F12 -> KLK1
- F12 -> [Complement and Coagulation Cascades] (PMID 33065209, 32562843)
- KLK1 -> [Kallikrein-Kinin System]
- [Kallikrein-Kinin System] -> KNG1
- KNG1 => KLKB1
- KLKB1 -> Bradykinin
- Bradykinin -> bradykinin, des-arg(9) (catalysed by CPN1)
- Bradykinin binds BDKRB2
- bradykinin, des-arg(9) -> ACE
- bradykinin, des-arg(9) <-> L-arginine
- bradykinin, des-arg(9) binds BDKRB1
- ACE -> [Degradation]
- L-arginine -> Ca²⁺ [blood vessel]
- BDKRB1 -> Inflammatory mediators (Prostaglandin E2, Prostaglandin I2, IL1A, IL1B)
- Inflammatory mediators (Prostaglandin E2, Prostaglandin I2, IL1A, IL1B) -> (Prostaglandin E2, Prostaglandin I2, IL1A, IL1B) (dashed line)
- BDKRB2 -> NOS1 [blood vessel]
- BDKRB2 -> NOS3 [blood vessel]
- CYP24A1 -> Vitamin D3 (promoted by CYP3A4)
- (Vitamin D3, VDR) -| REN
- AGT -> Angiotensin I (catalysed by REN)
- Angiotensin I => Angiotensin II (catalysed by ACE; PMID 33375371)
- Angiotensin I => Ang 1-9 (catalysed by ACE2)
- Angiotensin II -> SERPINE1
- Angiotensin II -> AGTR1
- SERPINE1 -> [Complement and Coagulation Cascades] (PMID 33375371)
- AGTR1 -> Aldosterone
- Aldosterone -> ACE (PMID 33375371)
- ACE -| Bradykinin (PMID 33375371)
- Ang 1-9 => Ang 1-7 (catalysed by ACE)
- Ang 1-9 -> AGTR2
- AGTR2 -> BDKRB2
- (TNF, IL1A, NFKB1, IL1B) stimulates BDKRB1
- ACE2 -| bradykinin, des-arg(9)
- Arachidonic acid [blood vessel] -> CYP3A4 [blood vessel]
- CYP3A4 [blood vessel] -> 20-HETE [blood vessel]
- L-arginine [blood vessel] => nitric oxide [blood vessel] (catalysed by NOS3 [blood vessel], NOS1 [blood vessel])
- nitric oxide [blood vessel] is linked to nitric oxide [vascular smooth muscle cell]
- nitric oxide [vascular smooth muscle cell] stimulates Guanylate cyclase (NPR1) [vascular smooth muscle cell]
- MAPK1 [blood vessel] -> NFKB1 [blood vessel]
- NFKB1 [blood vessel] -> ACE
- Guanosine triphosphate [vascular smooth muscle cell] => Cyclic guanosine monophosphate [vascular smooth muscle cell] (catalysed by Guanylate cyclase (NPR1) [vascular smooth muscle cell]; PMID 10320667)
- Cyclic guanosine monophosphate [vascular smooth muscle cell] stimulates PRKG1 [vascular smooth muscle cell]
- PRKG1 [vascular smooth muscle cell] stimulates MLCP [vascular smooth muscle cell]
- PRKG1 [vascular smooth muscle cell] -| RHOA [vascular smooth muscle cell]
- MLCP [vascular smooth muscle cell] -> [Relaxation] [vascular smooth muscle cell] (dashed line; PMID 1336455)
- RHOA [vascular smooth muscle cell] binds ROCK1 [vascular smooth muscle cell]
- ROCK1 [vascular smooth muscle cell] -| MLCP [vascular smooth muscle cell]

Gene products (29): SERPINE1, NFKB1, VDR, MAPK1, SERPING1, CYP24A1, KLK1, F12, KLKB1, AGTR1, CPN1, AGTR2, BDKRB1, KNG1, ACE, REN, ACE2, AGT, BDKRB2, CYP3A4, PRKG1, NPR1, RHOA, ROCK1, NOS1, NOS3, TNF, IL1A, IL1B

Small molecules: 20-HETE, Vitamin D3, bradykinin, des-arg(9), L-arginine, Aldosterone, Bradykinin, Angiotensin II, Angiotensin I, Ang 1-7, Ang 1-9, Arachidonic acid, Ca²⁺, Guanosine triphosphate, nitric oxide, Cyclic guanosine monophosphate, Prostaglandin E2, Prostaglandin I2

Linked pathways: Degradation; Kallikrein-Kinin System; Complement and Coagulation Cascades; Relaxation
Diagram labels: Increased plasminogen activator inhibitor-1 (PAI-1 coded by SERPINE1) to tissue/urokinase plasminogen activator (tPA/uPA) ratio leading to hypofibrinolysis; Sensitization; Blood vessel; Vascular smooth muscle cell
Notes on components:
- SERPINE1: SERPINE1 codes for plasminogen activator inhibitor-1 (PAI-1)
Literature for components:
- SERPINE1: PMID 33375371
- AGTR1: PMID 33375371
- AGTR2: PMID 18035185
- ACE2: PMID 18449520
- ACE: PMID 15174896
- NOS3: PMID 18086946
- ACE2: PMID 32526773
References:
- Alessi D et al. (1992) The control of protein phosphatase-1 by targetting subunits. The major myosin phosphatase in avian smooth muscle is a novel form of protein phosphatase-1. Eur J Biochem. PMID 1336455
- (2020) Endothelium Infection and Dysregulation by SARS-CoV-2: Evidence and Caveats in COVID-19 Viruses. PMID 33375371
- Maron BA et al. (2008) Mineralocorticoid receptor antagonists and endothelial function. Curr Opin Investig Drugs. PMID 18729003
- Vianna RM et al. (1998) Characterization of the receptor and the mechanisms underlying the inflammatory response induced by des-Arg9-BK in mouse pleurisy. Br J Pharmacol. PMID 9489617
- Weir MR (2007) Effects of renin-angiotensin system inhibition on end-organ protection: can we do better? Clin Ther. PMID 18035185
- Carvalho PR et al. (2020) The role of kallikrein-kinin and renin-angiotensin systems in COVID-19 infection. Peptides. PMID 33065209
- Ferreira AJ et al. (2008) Are we poised to target ACE2 for the next generation of antihypertensives? J Mol Med. PMID 18449520
- Huang Y et al. (2006) Renin increases mesangial cell transforming growth factor-beta1 and matrix proteins through receptor-mediated, angiotensin II-independent mechanisms. Kidney Int. PMID 16374430
- Batenburg WW et al. (2008) The (pro)renin receptor: a new addition to the renin-angiotensin system? Eur J Pharmacol. PMID 18417113
- Li P et al. (2008) Role of bradykinin, nitric oxide, and angiotensin II type 2 receptor in imidapril-induced angiogenesis. Hypertension. PMID 18086946
- Bassett MH et al. (2004) The regulation of aldosterone synthase expression. Mol Cell Endocrinol. PMID 15134803
- D'Alonzo D et al. (2020) COVID-19 and pneumonia: a role for the uPA/uPAR system. Drug Discov Today. PMID 32562843
- de Maat S et al. (2020) Impaired Breakdown of Bradykinin and Its Metabolites as a Possible Cause for Pulmonary Edema in COVID-19 Infection. Semin Thromb Hemost. PMID 32526773
- Garvin MR et al. (2020) A mechanistic model and therapeutic interventions for COVID-19 involving a RAS-mediated bradykinin storm eLife.
- Schwartz GL et al. (2004) Pharmacogenetics of antihypertensive drug responses. Am J Pharmacogenomics. PMID 15174896
- Denninger JW et al. (1999) Guanylate cyclase and the .NO/cGMP signaling pathway. Biochim Biophys Acta. PMID 10320667